Rps6kb1 (MGI:MGI:1270849)
GO-CAM causal activity model. Organism: Mus musculus.

Annotated activities:
- Rps6kb1 acts causally upstream of or within cellular response to dexamethasone stimulus [PMID 17556672]
- Rps6kb1 acts causally upstream of or within obsolete cellular response to organic cyclic compound [PMID 24990923]
- Rps6kb1 acts causally upstream of or within TORC1 signaling [PMID 31915252]
- Rps6kb1 acts causally upstream of or within cellular response to insulin stimulus [PMID 24349514]
- Rps6kb1 acts causally upstream of or within negative regulation of insulin receptor signaling pathway [PMID 15249583]
- Rps6kb1 acts causally upstream of or within protein phosphorylation [PMID 15249583]
- Rps6kb1 acts causally upstream of or within germ cell development [PMID 12140361]
- Rps6kb1 acts causally upstream of or within protein phosphorylation (occurs in fibroblast) [PMID 15249583]
- Rps6kb1 acts causally upstream of or within negative regulation of extrinsic apoptotic signaling pathway [PMID 11493700]
- Rps6kb1 acts causally upstream of or within behavioral fear response [PMID 24990923]
- Rps6kb1 has protein kinase activity; input Irs1 [PMID 15249583]
- Rps6kb1 has protein kinase activity; input Irs1; occurs in fibroblast [PMID 15249583]
- Rps6kb1 has protein serine/threonine/tyrosine kinase activity [PMID 22797923]